A KEGG module

Reaction steps:
1. CO2 => CO. CO + H2O + 2 Oxidized ferredoxin <=> CO2 + 2 Reduced ferredoxin + 2 H+ (R07157, EC 1.2.7.4); catalysed by anaerobic carbon-monoxide dehydrogenase, CODH/ACS complex subunit alpha (cdhA, K00192), anaerobic carbon-monoxide dehydrogenase, CODH/ACS complex subunit epsilon (cdhB, K00195).
2. CO => Acetyl-CoA. Acetyl-CoA + 5,6,7,8-Tetrahydromethanopterin <=> CoA + 5-Methyl-5,6,7,8-tetrahydromethanopterin + CO (R09096); catalysed by acetyl-CoA decarbonylase/synthase, CODH/ACS complex subunit beta (cdhC, K00193), acetyl-CoA decarbonylase/synthase, CODH/ACS complex subunit delta (cdhD, acsD, K00194), acetyl-CoA decarbonylase/synthase, CODH/ACS complex subunit gamma (cdhE, acsC, K00197). Alternatively: Acetyl-CoA + Tetrahydrosarcinapterin <=> CoA + 5-Methyl-H4SPT + CO (R10219); catalysed by acetyl-CoA decarbonylase/synthase, CODH/ACS complex subunit beta (cdhC, K00193), acetyl-CoA decarbonylase/synthase, CODH/ACS complex subunit delta (cdhD, acsD, K00194), acetyl-CoA decarbonylase/synthase, CODH/ACS complex subunit gamma (cdhE, acsC, K00197).

Required orthologs, block by block:
1. complex of anaerobic carbon-monoxide dehydrogenase, CODH/ACS complex subunit alpha (cdhA, K00192) + anaerobic carbon-monoxide dehydrogenase, CODH/ACS complex subunit epsilon (cdhB, K00195)
2. complex of acetyl-CoA decarbonylase/synthase, CODH/ACS complex subunit beta (cdhC, K00193) + acetyl-CoA decarbonylase/synthase, CODH/ACS complex subunit gamma (cdhE, acsC, K00197) + acetyl-CoA decarbonylase/synthase, CODH/ACS complex subunit delta (cdhD, acsD, K00194)

Logical definition:
K00192+K00195 K00193+K00197+K00194

Name of this module: Acetyl-CoA pathway, CO2 => acetyl-CoA
KEGG module M00422
Type: Pathway module

Pathways:
  Methane metabolism (map00680)
  Metabolic pathways (map01100)
  Microbial metabolism in diverse environments (map01120)
  Carbon metabolism (map01200)
